Deacylation: reactions of human microbiome metabolites

Source: MiMeDB, the Microbial Metabolites Database

Reactions (main precursor => main product)
CL(15:1(9Z)/15:1(9Z)/16:1(11Z)/18:0) => 2-MLCL(15:1(9Z)/0:0/16:1(11Z)/18:0); enzyme: Cardiolipin-specific deacylase 1, mitochondrial; found in 2 microbes, among them Saccharomyces cerevisiae, Schizosaccharomyces pombe; source RHEA
CL(15:1(9Z)/15:1(9Z)/16:1(11Z)/18:1(11Z)) => 2-MLCL(15:1(9Z)/0:0/16:1(11Z)/18:1(11Z)); enzyme: Cardiolipin-specific deacylase 1, mitochondrial; found in 2 microbes, among them Saccharomyces cerevisiae, Schizosaccharomyces pombe; source RHEA
CL(15:1(9Z)/15:1(9Z)/16:1(11Z)/18:1(9Z)) => 2-MLCL(15:1(9Z)/0:0/16:1(11Z)/18:1(9Z)); enzyme: Cardiolipin-specific deacylase 1, mitochondrial; found in 2 microbes, among them Saccharomyces cerevisiae, Schizosaccharomyces pombe; source RHEA
CL(15:1(9Z)/15:1(9Z)/16:1(11Z)/20:0) => 2-MLCL(15:1(9Z)/0:0/16:1(11Z)/20:0); enzyme: Cardiolipin-specific deacylase 1, mitochondrial; found in 2 microbes, among them Saccharomyces cerevisiae, Schizosaccharomyces pombe; source RHEA
CL(15:1(9Z)/15:1(9Z)/16:1(11Z)/20:1(11Z)) => 2-MLCL(15:1(9Z)/0:0/16:1(11Z)/20:1(11Z)); enzyme: Cardiolipin-specific deacylase 1, mitochondrial; found in 2 microbes, among them Saccharomyces cerevisiae, Schizosaccharomyces pombe; source RHEA
CL(15:1(9Z)/15:1(9Z)/16:1(11Z)/20:1(13Z)) => 2-MLCL(15:1(9Z)/0:0/16:1(11Z)/20:1(13Z)); enzyme: Cardiolipin-specific deacylase 1, mitochondrial; found in 2 microbes, among them Saccharomyces cerevisiae, Schizosaccharomyces pombe; source RHEA
CL(15:1(9Z)/15:1(9Z)/16:1(11Z)/22:0) => 2-MLCL(15:1(9Z)/0:0/16:1(11Z)/22:0); enzyme: Cardiolipin-specific deacylase 1, mitochondrial; found in 2 microbes, among them Saccharomyces cerevisiae, Schizosaccharomyces pombe; source RHEA
CL(15:1(9Z)/15:1(9Z)/16:1(11Z)/22:1(11Z)) => 2-MLCL(15:1(9Z)/0:0/16:1(11Z)/22:1(11Z)); enzyme: Cardiolipin-specific deacylase 1, mitochondrial; found in 2 microbes, among them Saccharomyces cerevisiae, Schizosaccharomyces pombe; source RHEA
CL(15:1(9Z)/15:1(9Z)/16:1(11Z)/22:1(9Z)) => 2-MLCL(15:1(9Z)/0:0/16:1(11Z)/22:1(9Z)); enzyme: Cardiolipin-specific deacylase 1, mitochondrial; found in 2 microbes, among them Saccharomyces cerevisiae, Schizosaccharomyces pombe; source RHEA
CL(15:1(9Z)/15:1(9Z)/16:1(11Z)/24:0) => 2-MLCL(15:1(9Z)/0:0/16:1(11Z)/24:0); enzyme: Cardiolipin-specific deacylase 1, mitochondrial; found in 2 microbes, among them Saccharomyces cerevisiae, Schizosaccharomyces pombe; source RHEA
CL(15:1(9Z)/15:1(9Z)/16:1(11Z)/24:1(11Z)) => 2-MLCL(15:1(9Z)/0:0/16:1(11Z)/24:1(11Z)); enzyme: Cardiolipin-specific deacylase 1, mitochondrial; found in 2 microbes, among them Saccharomyces cerevisiae, Schizosaccharomyces pombe; source RHEA
CL(15:1(9Z)/15:1(9Z)/16:1(11Z)/24:1(9Z)) => 2-MLCL(15:1(9Z)/0:0/16:1(11Z)/24:1(9Z)); enzyme: Cardiolipin-specific deacylase 1, mitochondrial; found in 2 microbes, among them Saccharomyces cerevisiae, Schizosaccharomyces pombe; source RHEA
CL(15:1(9Z)/15:1(9Z)/16:1(11Z)/26:0) => 2-MLCL(15:1(9Z)/0:0/16:1(11Z)/26:0); enzyme: Cardiolipin-specific deacylase 1, mitochondrial; found in 2 microbes, among them Saccharomyces cerevisiae, Schizosaccharomyces pombe; source RHEA
CL(15:1(9Z)/15:1(9Z)/16:1(11Z)/26:1(11Z)) => 2-MLCL(15:1(9Z)/0:0/16:1(11Z)/26:1(11Z)); enzyme: Cardiolipin-specific deacylase 1, mitochondrial; found in 2 microbes, among them Saccharomyces cerevisiae, Schizosaccharomyces pombe; source RHEA
CL(15:1(9Z)/15:1(9Z)/16:1(9Z)/18:0) => 2-MLCL(15:1(9Z)/0:0/16:1(9Z)/18:0); enzyme: Cardiolipin-specific deacylase 1, mitochondrial; found in 2 microbes, among them Saccharomyces cerevisiae, Schizosaccharomyces pombe; source RHEA
CL(15:1(9Z)/15:1(9Z)/16:1(9Z)/18:1(11Z)) => 2-MLCL(15:1(9Z)/0:0/16:1(9Z)/18:1(11Z)); enzyme: Cardiolipin-specific deacylase 1, mitochondrial; found in 2 microbes, among them Saccharomyces cerevisiae, Schizosaccharomyces pombe; source RHEA
CL(15:1(9Z)/15:1(9Z)/16:1(9Z)/18:1(9Z)) => 2-MLCL(15:1(9Z)/0:0/16:1(9Z)/18:1(9Z)); enzyme: Cardiolipin-specific deacylase 1, mitochondrial; found in 2 microbes, among them Saccharomyces cerevisiae, Schizosaccharomyces pombe; source RHEA
CL(15:1(9Z)/15:1(9Z)/16:1(9Z)/20:0) => 2-MLCL(15:1(9Z)/0:0/16:1(9Z)/20:0); enzyme: Cardiolipin-specific deacylase 1, mitochondrial; found in 2 microbes, among them Saccharomyces cerevisiae, Schizosaccharomyces pombe; source RHEA
CL(15:1(9Z)/15:1(9Z)/16:1(9Z)/20:1(11Z)) => 2-MLCL(15:1(9Z)/0:0/16:1(9Z)/20:1(11Z)); enzyme: Cardiolipin-specific deacylase 1, mitochondrial; found in 2 microbes, among them Saccharomyces cerevisiae, Schizosaccharomyces pombe; source RHEA
CL(15:1(9Z)/15:1(9Z)/16:1(9Z)/20:1(13Z)) => 2-MLCL(15:1(9Z)/0:0/16:1(9Z)/20:1(13Z)); enzyme: Cardiolipin-specific deacylase 1, mitochondrial; found in 2 microbes, among them Saccharomyces cerevisiae, Schizosaccharomyces pombe; source RHEA
CL(15:1(9Z)/15:1(9Z)/16:1(9Z)/22:0) => 2-MLCL(15:1(9Z)/0:0/16:1(9Z)/22:0); enzyme: Cardiolipin-specific deacylase 1, mitochondrial; found in 2 microbes, among them Saccharomyces cerevisiae, Schizosaccharomyces pombe; source RHEA
CL(15:1(9Z)/15:1(9Z)/16:1(9Z)/22:1(11Z)) => 2-MLCL(15:1(9Z)/0:0/16:1(9Z)/22:1(11Z)); enzyme: Cardiolipin-specific deacylase 1, mitochondrial; found in 2 microbes, among them Saccharomyces cerevisiae, Schizosaccharomyces pombe; source RHEA
CL(15:1(9Z)/15:1(9Z)/16:1(9Z)/22:1(9Z)) => 2-MLCL(15:1(9Z)/0:0/16:1(9Z)/22:1(9Z)); enzyme: Cardiolipin-specific deacylase 1, mitochondrial; found in 2 microbes, among them Saccharomyces cerevisiae, Schizosaccharomyces pombe; source RHEA
CL(15:1(9Z)/15:1(9Z)/16:1(9Z)/24:0) => 2-MLCL(15:1(9Z)/0:0/16:1(9Z)/24:0); enzyme: Cardiolipin-specific deacylase 1, mitochondrial; found in 2 microbes, among them Saccharomyces cerevisiae, Schizosaccharomyces pombe; source RHEA
CL(15:1(9Z)/15:1(9Z)/16:1(9Z)/24:1(11Z)) => 2-MLCL(15:1(9Z)/0:0/16:1(9Z)/24:1(11Z)); enzyme: Cardiolipin-specific deacylase 1, mitochondrial; found in 2 microbes, among them Saccharomyces cerevisiae, Schizosaccharomyces pombe; source RHEA
CL(15:1(9Z)/15:1(9Z)/16:1(9Z)/24:1(9Z)) => 2-MLCL(15:1(9Z)/0:0/16:1(9Z)/24:1(9Z)); enzyme: Cardiolipin-specific deacylase 1, mitochondrial; found in 2 microbes, among them Saccharomyces cerevisiae, Schizosaccharomyces pombe; source RHEA
CL(15:1(9Z)/15:1(9Z)/16:1(9Z)/26:0) => 2-MLCL(15:1(9Z)/0:0/16:1(9Z)/26:0); enzyme: Cardiolipin-specific deacylase 1, mitochondrial; found in 2 microbes, among them Saccharomyces cerevisiae, Schizosaccharomyces pombe; source RHEA
CL(15:1(9Z)/15:1(9Z)/16:1(9Z)/26:1(11Z)) => 2-MLCL(15:1(9Z)/0:0/16:1(9Z)/26:1(11Z)); enzyme: Cardiolipin-specific deacylase 1, mitochondrial; found in 2 microbes, among them Saccharomyces cerevisiae, Schizosaccharomyces pombe; source RHEA
CL(15:1(9Z)/15:1(9Z)/18:0/18:1(11Z)) => 2-MLCL(15:1(9Z)/0:0/18:0/18:1(11Z)); enzyme: Cardiolipin-specific deacylase 1, mitochondrial; found in 2 microbes, among them Saccharomyces cerevisiae, Schizosaccharomyces pombe; source RHEA
CL(15:1(9Z)/15:1(9Z)/18:0/18:1(9Z)) => 2-MLCL(15:1(9Z)/0:0/18:0/18:1(9Z)); enzyme: Cardiolipin-specific deacylase 1, mitochondrial; found in 2 microbes, among them Saccharomyces cerevisiae, Schizosaccharomyces pombe; source RHEA
CL(15:1(9Z)/15:1(9Z)/18:0/20:0) => 2-MLCL(15:1(9Z)/0:0/18:0/20:0); enzyme: Cardiolipin-specific deacylase 1, mitochondrial; found in 2 microbes, among them Saccharomyces cerevisiae, Schizosaccharomyces pombe; source RHEA
CL(15:1(9Z)/15:1(9Z)/18:0/20:1(11Z)) => 2-MLCL(15:1(9Z)/0:0/18:0/20:1(11Z)); enzyme: Cardiolipin-specific deacylase 1, mitochondrial; found in 2 microbes, among them Saccharomyces cerevisiae, Schizosaccharomyces pombe; source RHEA
CL(15:1(9Z)/15:1(9Z)/18:0/20:1(13Z)) => 2-MLCL(15:1(9Z)/0:0/18:0/20:1(13Z)); enzyme: Cardiolipin-specific deacylase 1, mitochondrial; found in 2 microbes, among them Saccharomyces cerevisiae, Schizosaccharomyces pombe; source RHEA
CL(15:1(9Z)/15:1(9Z)/18:0/22:0) => 2-MLCL(15:1(9Z)/0:0/18:0/22:0); enzyme: Cardiolipin-specific deacylase 1, mitochondrial; found in 2 microbes, among them Saccharomyces cerevisiae, Schizosaccharomyces pombe; source RHEA
CL(15:1(9Z)/15:1(9Z)/18:0/22:1(11Z)) => 2-MLCL(15:1(9Z)/0:0/18:0/22:1(11Z)); enzyme: Cardiolipin-specific deacylase 1, mitochondrial; found in 2 microbes, among them Saccharomyces cerevisiae, Schizosaccharomyces pombe; source RHEA
CL(15:1(9Z)/15:1(9Z)/18:0/22:1(9Z)) => 2-MLCL(15:1(9Z)/0:0/18:0/22:1(9Z)); enzyme: Cardiolipin-specific deacylase 1, mitochondrial; found in 2 microbes, among them Saccharomyces cerevisiae, Schizosaccharomyces pombe; source RHEA
CL(15:1(9Z)/15:1(9Z)/18:0/24:0) => 2-MLCL(15:1(9Z)/0:0/18:0/24:0); enzyme: Cardiolipin-specific deacylase 1, mitochondrial; found in 2 microbes, among them Saccharomyces cerevisiae, Schizosaccharomyces pombe; source RHEA
CL(15:1(9Z)/15:1(9Z)/18:0/24:1(11Z)) => 2-MLCL(15:1(9Z)/0:0/18:0/24:1(11Z)); enzyme: Cardiolipin-specific deacylase 1, mitochondrial; found in 2 microbes, among them Saccharomyces cerevisiae, Schizosaccharomyces pombe; source RHEA
CL(15:1(9Z)/15:1(9Z)/18:0/24:1(9Z)) => 2-MLCL(15:1(9Z)/0:0/18:0/24:1(9Z)); enzyme: Cardiolipin-specific deacylase 1, mitochondrial; found in 2 microbes, among them Saccharomyces cerevisiae, Schizosaccharomyces pombe; source RHEA
CL(15:1(9Z)/15:1(9Z)/18:1(11Z)/20:0) => 2-MLCL(15:1(9Z)/0:0/18:1(11Z)/20:0); enzyme: Cardiolipin-specific deacylase 1, mitochondrial; found in 2 microbes, among them Saccharomyces cerevisiae, Schizosaccharomyces pombe; source RHEA
CL(15:1(9Z)/15:1(9Z)/18:1(11Z)/20:1(11Z)) => 2-MLCL(15:1(9Z)/0:0/18:1(11Z)/20:1(11Z)); enzyme: Cardiolipin-specific deacylase 1, mitochondrial; found in 2 microbes, among them Saccharomyces cerevisiae, Schizosaccharomyces pombe; source RHEA
CL(15:1(9Z)/15:1(9Z)/18:1(11Z)/20:1(13Z)) => 2-MLCL(15:1(9Z)/0:0/18:1(11Z)/20:1(13Z)); enzyme: Cardiolipin-specific deacylase 1, mitochondrial; found in 2 microbes, among them Saccharomyces cerevisiae, Schizosaccharomyces pombe; source RHEA
CL(15:1(9Z)/15:1(9Z)/18:1(11Z)/22:0) => 2-MLCL(15:1(9Z)/0:0/18:1(11Z)/22:0); enzyme: Cardiolipin-specific deacylase 1, mitochondrial; found in 2 microbes, among them Saccharomyces cerevisiae, Schizosaccharomyces pombe; source RHEA
CL(15:1(9Z)/15:1(9Z)/18:1(11Z)/22:1(11Z)) => 2-MLCL(15:1(9Z)/0:0/18:1(11Z)/22:1(11Z)); enzyme: Cardiolipin-specific deacylase 1, mitochondrial; found in 2 microbes, among them Saccharomyces cerevisiae, Schizosaccharomyces pombe; source RHEA
CL(15:1(9Z)/15:1(9Z)/18:1(11Z)/22:1(9Z)) => 2-MLCL(15:1(9Z)/0:0/18:1(11Z)/22:1(9Z)); enzyme: Cardiolipin-specific deacylase 1, mitochondrial; found in 2 microbes, among them Saccharomyces cerevisiae, Schizosaccharomyces pombe; source RHEA
CL(15:1(9Z)/15:1(9Z)/18:1(11Z)/24:0) => 2-MLCL(15:1(9Z)/0:0/18:1(11Z)/24:0); enzyme: Cardiolipin-specific deacylase 1, mitochondrial; found in 2 microbes, among them Saccharomyces cerevisiae, Schizosaccharomyces pombe; source RHEA
CL(15:1(9Z)/15:1(9Z)/18:1(11Z)/24:1(11Z)) => 2-MLCL(15:1(9Z)/0:0/18:1(11Z)/24:1(11Z)); enzyme: Cardiolipin-specific deacylase 1, mitochondrial; found in 2 microbes, among them Saccharomyces cerevisiae, Schizosaccharomyces pombe; source RHEA
CL(15:1(9Z)/15:1(9Z)/18:1(11Z)/24:1(9Z)) => 2-MLCL(15:1(9Z)/0:0/18:1(11Z)/24:1(9Z)); enzyme: Cardiolipin-specific deacylase 1, mitochondrial; found in 2 microbes, among them Saccharomyces cerevisiae, Schizosaccharomyces pombe; source RHEA
CL(15:1(9Z)/15:1(9Z)/18:1(9Z)/20:0) => 2-MLCL(15:1(9Z)/0:0/18:1(9Z)/20:0); enzyme: Cardiolipin-specific deacylase 1, mitochondrial; found in 2 microbes, among them Saccharomyces cerevisiae, Schizosaccharomyces pombe; source RHEA
CL(15:1(9Z)/15:1(9Z)/18:1(9Z)/20:1(11Z)) => 2-MLCL(15:1(9Z)/0:0/18:1(9Z)/20:1(11Z)); enzyme: Cardiolipin-specific deacylase 1, mitochondrial; found in 2 microbes, among them Saccharomyces cerevisiae, Schizosaccharomyces pombe; source RHEA
CL(15:1(9Z)/15:1(9Z)/18:1(9Z)/20:1(13Z)) => 2-MLCL(15:1(9Z)/0:0/18:1(9Z)/20:1(13Z)); enzyme: Cardiolipin-specific deacylase 1, mitochondrial; found in 2 microbes, among them Saccharomyces cerevisiae, Schizosaccharomyces pombe; source RHEA
CL(15:1(9Z)/15:1(9Z)/18:1(9Z)/22:0) => 2-MLCL(15:1(9Z)/0:0/18:1(9Z)/22:0); enzyme: Cardiolipin-specific deacylase 1, mitochondrial; found in 2 microbes, among them Saccharomyces cerevisiae, Schizosaccharomyces pombe; source RHEA
CL(15:1(9Z)/15:1(9Z)/18:1(9Z)/22:1(11Z)) => 2-MLCL(15:1(9Z)/0:0/18:1(9Z)/22:1(11Z)); enzyme: Cardiolipin-specific deacylase 1, mitochondrial; found in 2 microbes, among them Saccharomyces cerevisiae, Schizosaccharomyces pombe; source RHEA
CL(15:1(9Z)/15:1(9Z)/18:1(9Z)/22:1(9Z)) => 2-MLCL(15:1(9Z)/0:0/18:1(9Z)/22:1(9Z)); enzyme: Cardiolipin-specific deacylase 1, mitochondrial; found in 2 microbes, among them Saccharomyces cerevisiae, Schizosaccharomyces pombe; source RHEA
CL(15:1(9Z)/15:1(9Z)/18:1(9Z)/24:0) => 2-MLCL(15:1(9Z)/0:0/18:1(9Z)/24:0); enzyme: Cardiolipin-specific deacylase 1, mitochondrial; found in 2 microbes, among them Saccharomyces cerevisiae, Schizosaccharomyces pombe; source RHEA
CL(15:1(9Z)/15:1(9Z)/18:1(9Z)/24:1(11Z)) => 2-MLCL(15:1(9Z)/0:0/18:1(9Z)/24:1(11Z)); enzyme: Cardiolipin-specific deacylase 1, mitochondrial; found in 2 microbes, among them Saccharomyces cerevisiae, Schizosaccharomyces pombe; source RHEA
CL(15:1(9Z)/15:1(9Z)/18:1(9Z)/24:1(9Z)) => 2-MLCL(15:1(9Z)/0:0/18:1(9Z)/24:1(9Z)); enzyme: Cardiolipin-specific deacylase 1, mitochondrial; found in 2 microbes, among them Saccharomyces cerevisiae, Schizosaccharomyces pombe; source RHEA
CL(15:1(9Z)/15:1(9Z)/20:0/20:1(11Z)) => 2-MLCL(15:1(9Z)/0:0/20:0/20:1(11Z)); enzyme: Cardiolipin-specific deacylase 1, mitochondrial; found in 2 microbes, among them Saccharomyces cerevisiae, Schizosaccharomyces pombe; source RHEA
CL(15:1(9Z)/15:1(9Z)/20:0/20:1(13Z)) => 2-MLCL(15:1(9Z)/0:0/20:0/20:1(13Z)); enzyme: Cardiolipin-specific deacylase 1, mitochondrial; found in 2 microbes, among them Saccharomyces cerevisiae, Schizosaccharomyces pombe; source RHEA
CL(15:1(9Z)/15:1(9Z)/20:0/22:0) => 2-MLCL(15:1(9Z)/0:0/20:0/22:0); enzyme: Cardiolipin-specific deacylase 1, mitochondrial; found in 2 microbes, among them Saccharomyces cerevisiae, Schizosaccharomyces pombe; source RHEA
CL(15:1(9Z)/15:1(9Z)/20:0/22:1(11Z)) => 2-MLCL(15:1(9Z)/0:0/20:0/22:1(11Z)); enzyme: Cardiolipin-specific deacylase 1, mitochondrial; found in 2 microbes, among them Saccharomyces cerevisiae, Schizosaccharomyces pombe; source RHEA
CL(15:1(9Z)/15:1(9Z)/20:0/22:1(9Z)) => 2-MLCL(15:1(9Z)/0:0/20:0/22:1(9Z)); enzyme: Cardiolipin-specific deacylase 1, mitochondrial; found in 2 microbes, among them Saccharomyces cerevisiae, Schizosaccharomyces pombe; source RHEA
CL(15:1(9Z)/15:1(9Z)/20:1(11Z)/22:0) => 2-MLCL(15:1(9Z)/0:0/20:1(11Z)/22:0); enzyme: Cardiolipin-specific deacylase 1, mitochondrial; found in 2 microbes, among them Saccharomyces cerevisiae, Schizosaccharomyces pombe; source RHEA
CL(15:1(9Z)/15:1(9Z)/20:1(11Z)/22:1(11Z)) => 2-MLCL(15:1(9Z)/0:0/20:1(11Z)/22:1(11Z)); enzyme: Cardiolipin-specific deacylase 1, mitochondrial; found in 2 microbes, among them Saccharomyces cerevisiae, Schizosaccharomyces pombe; source RHEA
CL(15:1(9Z)/15:1(9Z)/20:1(11Z)/22:1(9Z)) => 2-MLCL(15:1(9Z)/0:0/20:1(11Z)/22:1(9Z)); enzyme: Cardiolipin-specific deacylase 1, mitochondrial; found in 2 microbes, among them Saccharomyces cerevisiae, Schizosaccharomyces pombe; source RHEA
CL(15:1(9Z)/15:1(9Z)/20:1(13Z)/22:0) => 2-MLCL(15:1(9Z)/0:0/20:1(13Z)/22:0); enzyme: Cardiolipin-specific deacylase 1, mitochondrial; found in 2 microbes, among them Saccharomyces cerevisiae, Schizosaccharomyces pombe; source RHEA
CL(15:1(9Z)/15:1(9Z)/20:1(13Z)/22:1(11Z)) => 2-MLCL(15:1(9Z)/0:0/20:1(13Z)/22:1(11Z)); enzyme: Cardiolipin-specific deacylase 1, mitochondrial; found in 2 microbes, among them Saccharomyces cerevisiae, Schizosaccharomyces pombe; source RHEA
CL(15:1(9Z)/15:1(9Z)/20:1(13Z)/22:1(9Z)) => 2-MLCL(15:1(9Z)/0:0/20:1(13Z)/22:1(9Z)); enzyme: Cardiolipin-specific deacylase 1, mitochondrial; found in 2 microbes, among them Saccharomyces cerevisiae, Schizosaccharomyces pombe; source RHEA
CL(15:1(9Z)/16:0/15:1(11Z)/16:0) => 2-MLCL(15:1(9Z)/0:0/15:1(11Z)/16:0); enzyme: Cardiolipin-specific deacylase 1, mitochondrial; found in 2 microbes, among them Saccharomyces cerevisiae, Schizosaccharomyces pombe; source RHEA
CL(15:1(9Z)/16:0/15:1(9Z)/16:0) => 2-MLCL(15:1(9Z)/0:0/15:1(9Z)/16:0); enzyme: Cardiolipin-specific deacylase 1, mitochondrial; found in 2 microbes, among them Saccharomyces cerevisiae, Schizosaccharomyces pombe; source RHEA
CL(15:1(9Z)/16:0/16:0/23:1(11Z)) => 2-MLCL(15:1(9Z)/0:0/16:0/23:1(11Z)); enzyme: Cardiolipin-specific deacylase 1, mitochondrial; found in 2 microbes, among them Saccharomyces cerevisiae, Schizosaccharomyces pombe; source RHEA
CL(15:1(9Z)/16:0/16:0/23:1(9Z)) => 2-MLCL(15:1(9Z)/0:0/16:0/23:1(9Z)); enzyme: Cardiolipin-specific deacylase 1, mitochondrial; found in 2 microbes, among them Saccharomyces cerevisiae, Schizosaccharomyces pombe; source RHEA
CL(15:1(9Z)/16:0/16:0/25:0) => 2-MLCL(15:1(9Z)/0:0/16:0/25:0); enzyme: Cardiolipin-specific deacylase 1, mitochondrial; found in 2 microbes, among them Saccharomyces cerevisiae, Schizosaccharomyces pombe; source RHEA
CL(15:1(9Z)/16:0/16:0/25:1(11Z)) => 2-MLCL(15:1(9Z)/0:0/16:0/25:1(11Z)); enzyme: Cardiolipin-specific deacylase 1, mitochondrial; found in 2 microbes, among them Saccharomyces cerevisiae, Schizosaccharomyces pombe; source RHEA
CL(15:1(9Z)/16:0/16:0/25:1(9Z)) => 2-MLCL(15:1(9Z)/0:0/16:0/25:1(9Z)); enzyme: Cardiolipin-specific deacylase 1, mitochondrial; found in 2 microbes, among them Saccharomyces cerevisiae, Schizosaccharomyces pombe; source RHEA
CL(15:1(9Z)/16:0/16:1(11Z)/23:1(11Z)) => 2-MLCL(15:1(9Z)/0:0/16:1(11Z)/23:1(11Z)); enzyme: Cardiolipin-specific deacylase 1, mitochondrial; found in 2 microbes, among them Saccharomyces cerevisiae, Schizosaccharomyces pombe; source RHEA
CL(15:1(9Z)/16:0/16:1(11Z)/23:1(9Z)) => 2-MLCL(15:1(9Z)/0:0/16:1(11Z)/23:1(9Z)); enzyme: Cardiolipin-specific deacylase 1, mitochondrial; found in 2 microbes, among them Saccharomyces cerevisiae, Schizosaccharomyces pombe; source RHEA
CL(15:1(9Z)/16:0/16:1(11Z)/25:0) => 2-MLCL(15:1(9Z)/0:0/16:1(11Z)/25:0); enzyme: Cardiolipin-specific deacylase 1, mitochondrial; found in 2 microbes, among them Saccharomyces cerevisiae, Schizosaccharomyces pombe; source RHEA
CL(15:1(9Z)/16:0/16:1(11Z)/25:1(11Z)) => 2-MLCL(15:1(9Z)/0:0/16:1(11Z)/25:1(11Z)); enzyme: Cardiolipin-specific deacylase 1, mitochondrial; found in 2 microbes, among them Saccharomyces cerevisiae, Schizosaccharomyces pombe; source RHEA
CL(15:1(9Z)/16:0/16:1(11Z)/25:1(9Z)) => 2-MLCL(15:1(9Z)/0:0/16:1(11Z)/25:1(9Z)); enzyme: Cardiolipin-specific deacylase 1, mitochondrial; found in 2 microbes, among them Saccharomyces cerevisiae, Schizosaccharomyces pombe; source RHEA